Organism: Homo sapiens
Source: scConnect, family

Members (4):
- AIM2, IFI16, MNDA, PYHIN1

Category: Absent in melanoma (AIM)-like receptors (ALRs)